Pathway figure: Identical cellular and molecular mechanisms underlie both chemobrain and neurodegenerative disorders driving cognitive decline
Paper: Cognitive dysfunction in chemobrain: Molecular mechanisms and therapeutic implications. Hyung-Goo Kim, et al. Biomed Pharmacother. 2025 Nov;192(NA). PMC13195561, F1

Caption: Identical cellular and molecular mechanisms underlie both chemobrain and neurodegenerative disorders driving cognitive decline. A. Chemotherapeutic agents disrupt DNA repair pathways, known as the DDR, including BER and NER, causing SSBs, DSBs, and ICLs, which ultimately lead to parthanatos. B. Mitochondrial dysfunction caused by chemotherapy increases ROS production, causing oxidative stress and reduced ATP production, which disrupts synaptic function and leads to cognitive decline. C. Chemotherapy-induced increase in ROS generation leads to oxidative stress, damaging cellular components such as proteins, lipids, and the blood-brain barrier (BBB). D. NAD+ metabolism pathway showing that chemotherapy reduces NAMPT levels, leading to NAD+ depletion and triggering parthanatos
